Candidate Homo sapiens genes, from OCR of the figure and alias matching: CA9, YRDC, OSGEPL1

Caption: Metabolism of bicarbonate and t6A37 formation in cytoplasm and mitochondria. CO2 produced by TCA cycle is hydrated to form bicarbonate by carbonic anhydrase 5 (CA5) in mitochondria. In addition, mitochondrial CO2 is exported to cytoplasm and hydrated by carbonic anhydrase 2 (CA2). In hypoxic conditions, carbonic anhydrase 9 (CA9) is overexpressed on the cell surface by HIF-1 pathway. CA9 generates large amounts of bicarbonate outside the cell. Then, cells actively import extracellular bicarbonate to neutralize lactate and prevent acidification. YRDC employs bicarbonate to synthesize TC-AMP, which is used for t6A37 formation on tRNAs mediated by KEOPS complex in cytoplasm and by OSGEPL1 in mitochondria. Hypomodification of t6A37 in two mt-tRNAs in the cells cultured without bicarbonate, as well as from hypoxic solid tumors, indicating codon-specific translational regulation by sensing intracellular bicarbonate
Paper: CO2-sensitive tRNA modification associated with human mitochondrial disease. Huan Lin, et al. Nat Commun. 2018;9:1875. PMC5951830, F7
Pathway figure: Metabolism of bicarbonate and t6A37 formation in cytoplasm and mitochondria
